MNXR159340: 2-lysophosphatidylcholine O-acyl transferase (18:0/18:0)

Reaction: 1-18:0-2-lysophosphatidylcholine + octadecanoyl-CoA = Phosphatidylcholine(18:0/18:0) + CoA
Not balanced or not checked.
Compounds:
- 1-18:0-2-lysophosphatidylcholine (MNXM1091651; biggM:1agpc180)
- octadecanoyl-CoA (MNXM1104352; chebi:57394), C39H66N7O17P3S, charge -4, SMILES CCCCCCCCCCCCCCCCCC(=O)SCCNC(=O)CCNC(=O)[C@H](O)C(C)(C)COP(=O)([O-])OP(=O)([O-])OC[C@H]1O[C@@H](N2C=NC3=C2N=CN=C3N)[C@H](O)[C@@H]1OP(=O)([O-])[O-]
- Phosphatidylcholine(18:0/18:0) (MNXM1093747; biggM:pc180)
- CoA (MNXM727276; chebi:57287), C21H32N7O16P3S, charge -4, SMILES CC(C)(COP(=O)([O-])OP(=O)([O-])OC[C@H]1O[C@@H](N2C=NC3=C2N=CN=C3N)[C@H](O)[C@@H]1OP(=O)([O-])[O-])[C@@H](O)C(=O)NCCC(=O)NCCS

The same reaction in each source database:
- BiGG LPCAT_STC_STC_sn2_c (2-lysophosphatidylcholine O-acyl transferase (18:0/18:0)): Coenzyme A + Phosphatidylcholine(18:0/18:0) = Octadecanoyl-coa + 1-18:0-2-lysophosphatidylcholine
